EC 3.1.4.3: phospholipase C (BRENDA) (part 4 of 9)
Reaction: a phosphatidylcholine + H2O = 1,2-diacyl-sn-glycerol + phosphocholine

Inhibitors (-):
- PC-PLCBc inhibition is not due to the interaction of compounds with the phospholipase catalytic zinc atoms, but rather results from the inhibitor cationic group recognition by the PCPLCBc amino acids involved in choline lipid binding. Inhibitor design based on 2-aminohydroxamic acid PC-PLCBc inhibitors that block the enzyme by coordination of the zinc active site atoms present in PC-PLCBc, overview; Bacillus cereus [Gonzalez-Bulnes 2010]
- U-73343, has no effect on egg activation; U-73343, has no effect on egg activation; Chaetopterus variopedatus [Yin 2009]
- excess diacylglycerol at pH 7.5 at approximately 12% inhibits the membrane fusion activity of the enzyme; Bacillus cereus [Shimanouchi 2013]
- inhibition of enzyme leads to inhibition of IL-2 induced proliferation of cells; Homo sapiens [Vitale 2001]
- inhibition of phosphatidylcholine-specific phospholipase C prevents the inhibition of gap junctional intercellular communication by 1-methylanthracene; Rattus norvegicus [Upham 2008]
- no effect on activity by monosialic ganglioside GM3 and phospholipids; Clostridium perfringens [Urbina 2011]
- no inhibition by N-ethylmaleimide; Tetronarce californica [Labriola 2010]
- no inhibition by tricyclodecan-9-ylxanthogenate, i.e. D609; Nicotiana tabacum [Pokotylo 2013]
- no inhibition of enzymatic activity by Ca2+, inhibits haemolytic activity of the enzyme; Pseudomonas aeruginosa [Stonehouse 2002]
- the catalytic activity of NPP6 toward p-nitrophenyl phosphorylcholine is partially inhibited by the divalent cations. Attempts are unsuccessful to recover the activity of EDTA treated NPP6 by adding various divalent cations; Homo sapiens [Sakagami 2005]
- the recombinant enzyme is resistant to 20 mM CHAPS or 20 mM Triton X-100; Pseudomonas aeruginosa [Dubouix 2004]
- 1-[(benzyloxy)[2-(trimethylammonio)ethyl]amino]-1-oxododecan-2-aminium; Bacillus cereus [Gonzalez-Bulnes 2010]
- 1-[(benzyloxy)[2-(trimethylammonio)ethyl]amino]-1-oxohexadecan-2-aminium; Bacillus cereus [Gonzalez-Bulnes 2010]
- 1-[(benzyloxy)[2-(trimethylammonio)ethyl]amino]-1-oxoicosan-2-aminium; Bacillus cereus [Gonzalez-Bulnes 2010]
- 1-[(benzyloxy)[2-(trimethylammonio)ethyl]amino]-1-oxooctan-2-aminium; Bacillus cereus [Gonzalez-Bulnes 2010]
- 1-[(benzyloxy)[3-(dimethylammonio)propyl]amino]-1-oxododecan-2-aminium; Bacillus cereus [Gonzalez-Bulnes 2010]
- 1-[(benzyloxy)[3-(dimethylammonio)propyl]amino]-1-oxooctan-2-aminium; Bacillus cereus [Gonzalez-Bulnes 2010]
- 1-[(benzyloxy)[3-(trimethylammonio)propyl]amino]-1-oxododecan-2-aminium; Bacillus cereus [Gonzalez-Bulnes 2010]
- 1-[(benzyloxy)[3-(trimethylammonio)propyl]amino]-1-oxooctan-2-aminium; Bacillus cereus [Gonzalez-Bulnes 2010]
- 1-[6-[[(17beta)-3-methoxyestra-1,3,5(10)-trien-17-yl]amino]hexyl]-1H-pyrrole-2,5-dione (i.e. U-73122, a phospholipase C inhibitor); Rattus norvegicus [Shimizu 2012]
- 1-[[3-(dimethylammonio)propyl](hydroxy)amino]-1-oxododecan-2-aminium; Bacillus cereus [Gonzalez-Bulnes 2010]
- 1-[[3-(dimethylammonio)propyl](hydroxy)amino]-1-oxooctan-2-aminium; Bacillus cereus [Gonzalez-Bulnes 2010]
- 1-[hydroxy[2-(trimethylammonio)ethyl]amino]-1-oxododecan-2-aminium (uncompetitive inhibition); Bacillus cereus [Gonzalez-Bulnes 2010]
- 1-[hydroxy[2-(trimethylammonio)ethyl]amino]-1-oxohexadecan-2-aminium; Bacillus cereus [Gonzalez-Bulnes 2010]
- 1-[hydroxy[2-(trimethylammonio)ethyl]amino]-1-oxoicosan-2-aminium; Bacillus cereus [Gonzalez-Bulnes 2010]
- 1-[hydroxy[2-(trimethylammonio)ethyl]amino]-1-oxooctan-2-aminium; Bacillus cereus [Gonzalez-Bulnes 2010]
- 1-[hydroxy[3-(trimethylammonio)propyl]amino]-1-oxododecan-2-aminium (mixed type inhibition); Bacillus cereus [Gonzalez-Bulnes 2010]
- 1-[hydroxy[3-(trimethylammonio)propyl]amino]-1-oxooctan-2-aminium; Bacillus cereus [Gonzalez-Bulnes 2010]
- 2-[(benzyloxy)[2-[(tert-butoxycarbonyl)amino]dodecanoyl]amino]-N,N,N-trimethylethanaminium; Bacillus cereus [Gonzalez-Bulnes 2010]
- 2-[(benzyloxy)[2-[(tert-butoxycarbonyl)amino]hexadecanoyl]amino]-N,N,N-trimethylethanaminium; Bacillus cereus [Gonzalez-Bulnes 2010]
- 2-[(benzyloxy)[2-[(tert-butoxycarbonyl)amino]icosanoyl]amino]-N,N,N-trimethylethanaminium; Bacillus cereus [Gonzalez-Bulnes 2010]
- 2-[(benzyloxy)[2-[(tert-butoxycarbonyl)amino]octanoyl]amino]-N,N,N-trimethylethanaminium; Bacillus cereus [Gonzalez-Bulnes 2010]
- 2-mercaptoethanol (2 mM, 40% inhibition); Pseudomonas sp. [Sugimori 2006]
- 2-mercaptoethanol (substrate: sphingomyelin); Clostridium perfringens [Hanahan 1971]
- 3(S),4-dihexanoylbutyl-1-phosphonycholine (non-hydrolyzable, competitive inhibitor of bacterial PLC, analog of the natural phospholipid substrate, binds with its phosphonyl group to the three Zn-ions in the active site of the enzyme); Bacillus cereus [Hansen 1993a]
- 3-[(benzyloxy)[2-[(tert-butoxycarbonyl)amino]dodecanoyl]amino]-N,N,N-trimethylpropan-1-aminium (mixed type inhibition); Bacillus cereus [Gonzalez-Bulnes 2010]
- 3-[(benzyloxy)[2-[(tert-butoxycarbonyl)amino]octanoyl]amino]-N,N,N-trimethylpropan-1-aminium; Bacillus cereus [Gonzalez-Bulnes 2010]
- 48/80 (compound 48/80, oligomeric mixture of condensation products of N-methyl-p-methoxyphenethylamine and formaldehyde. Specific inhibition of phosphatidylinositol-specific phospholipase C, i.e. PI-PLC. Suppression of PI-PLC promotes apoptosis of vascular endothelial cells by inhibiting Akt phosphorylation, elevating p53 expression, and affecting cell cycle distribution); Homo sapiens [Liu 2006]
- Al3+ (Al3+-mediated plasma membrane rigidity decreases the enzyme activity); Arabidopsis thaliana [Pejchar 2015]
- Al3+ (C-1); Streptomyces hachijoensis [Okawa 1975]
- AlCl3 (at 1 mM, about 60% inhibition of soluble isoform, 50% inhibition of membrane-associated isoform, inhibition of root growth); Catharanthus roseus [Pina-Chable 2001]
- Ba2+ (C-1); Streptomyces hachijoensis [Okawa 1975]
- Ca2+; Trypanosoma brucei, Rattus norvegicus [Fox 1986, Matsuzawa 1980]
- Ca2+ (C-1); Streptomyces hachijoensis [Okawa 1975]
- Ca2+ (activity rapidly decreases at concentrations of 0.015-0.030 mM and above); Rattus norvegicus [Im 1992]
- Ca2+ (inhibits phosphatidylethanolamine hydrolysis); Pseudomonas chlororaphis subsp. aureofaciens [Sonoki 1975]
- Ca2+ (slightly inhibitory at concentrations of 10 mM); Rattus norvegicus [Bahk 1994]
- Ca2+ (substrate: sphingomyelin); Clostridium perfringens [Hanahan 1971]
- Cd2+ (in absence of free Zn2+ in solution); Bacillus cereus [Little 1981]
- cetylmethylammonium bromide; Pseudomonas chlororaphis subsp. aureofaciens [Sonoki 1975]
- Co2+; Pseudomonas fluorescens, Rattus norvegicus [Ivanov 1996, Matsuzawa 1980]
- CoCl2 (2 mM, 90% inhibition); Pseudomonas sp. [Sugimori 2006]
- Cu2+; Bacillus cereus, Pseudomonas fluorescens, Legionella pneumophila [Hanahan 1971, Ivanov 1996, Baine 1988]
- Cu2+ (4 mM); Pseudomonas chlororaphis subsp. aureofaciens [Sonoki 1975]
- Cu2+ (C-1); Streptomyces hachijoensis [Okawa 1975]
- Cu2+ (in absence of free Zn2+ in solution); Bacillus cereus [Little 1981]
- Cu2+ (study of in vivo inhibitory capacity, time course, recovery after 7 days); Mytilus galloprovincialis [Panfoli 2000]
- Cu2+ (substrate: sphingomyelin); Clostridium perfringens [Hanahan 1971]
- CuSO3 (2 mM, 96% inhibition); Pseudomonas sp. [Sugimori 2006]
- cysteine; Clostridium perfringens [Takahashi 1981]
- D609; Rattus norvegicus, Mus musculus [Wang 2008, Chang 2011]
- D609 (i.e. tricyclodecan-9-yl potassium xanthate, inhibition of isoform PC-PLC. After application on blastodisc at 24 h, cell differentiation cannot progress and intracellular level of reactive oxygen species is elevated); Gallus gallus [Zhao 2007]
- D609 (inhibition of isoform PC-PLC activity coupled with induction of neuronal differentiation. Simultaneously, the level of reactive oxygen species, and the activity of NADPH oxidase increase significantly, without alteration of the levels of Mn-superoxide dismutase and Cu/ZN superoxide dismutase); Rattus norvegicus [Wang 2007]
- D609 (inhibition of isoform PC-PLC blocks the silica-stimulated induction of TNF-alpha and interleukin-1beta); Rattus norvegicus [Liu 2007]
- D609 (inhibitor of isoform PC-PLC, preincubation with D609 results in a dramatic decrease both in CD16 receptor and PC-PLC expression on the plasma membrane and reduction of CD16-mediated cytotoxicity); Homo sapiens [Cecchetti 2007]
- D609 (specific inhibition of phosphatidylcholine-specific phospholipase C, i.e. PC-PLC. Suppression of PC-PLC promotes the phosphorylation of Akt protein); Homo sapiens [Liu 2006]
- D609 (suppression of isoform PC-PLC by D609 inhibits apoptosis in young cells, but not in senescent cells, and depresses reactive oxygen species levels in both young and senescent cells); Homo sapiens [Cheng 2006]
- dithiothreitol; Bacillus cereus [Hanahan 1971, Zwaal 1974]
- dithiothreitol (2 mM, 94% inhibition); Pseudomonas sp. [Sugimori 2006]
- EDTA; Bacillus cereus, Pseudomonas fluorescens, Listeria monocytogenes, Legionella pneumophila, Clostridium perfringens, Pseudomonas chlororaphis subsp. aureofaciens [Hanahan 1971, Ivanov 1996, Geoffroy 1991, Baine 1988, Krug 1984, Takahashi 1981, Little 1981, Little 1979, Otnaess 1977, Sonoki 1976, Sonoki 1975, Zwaal 1974, Aurass 2013]
- EDTA (2 mM, 92% inhibition); Pseudomonas sp. [Sugimori 2006]
- EDTA (C-1); Streptomyces hachijoensis [Okawa 1975]
- EDTA (enzyme activity against 1-myristoyl-lysophosphatidylcholine, glycerophosphorylcholine, and p-nitrophenyl phosphorylcholine are readily inhibited by EDTA. Indicates that a divalent cation is essential for catalytic activity); Homo sapiens [Sakagami 2005]
- EDTA (isoform acting on inositol-phosphatidylinositol); Felis catus [Strosznajder 2000]
- EDTA (substrate: sphingomyelin); Clostridium perfringens [Hanahan 1971]
- EGTA (enzyme activity against 1-myristoyl-lysophosphatidylcholine, glycerophosphorylcholine, and p-nitrophenyl phosphorylcholine are readily inhibited by EGTA. Indicates that a divalent cation is essential for catalytic activity); Homo sapiens [Sakagami 2005]
- ethyl alcohol (at a concentration above 2%); Pseudomonas chlororaphis subsp. aureofaciens [Sonoki 1976]
- Fe2+; Legionella pneumophila [Baine 1988]
- Fe2+ (4 mM); Pseudomonas chlororaphis subsp. aureofaciens [Sonoki 1975]
- Fe2+ (C-1); Streptomyces hachijoensis [Okawa 1975]
- Fe2+ (substrate: sphingomyelin); Clostridium perfringens [Hanahan 1971]
- Fe3+ (C-1); Streptomyces hachijoensis [Okawa 1975]
- FeCl2 (2 mM, 94% inhibition); Pseudomonas sp. [Sugimori 2006]
- FeCl3 (2 mM, 90% inhibition); Pseudomonas sp. [Sugimori 2006]
- ferricyanide; Clostridium perfringens [Takahashi 1981]
- fluoride; Clostridium perfringens [Takahashi 1981]
- ganglioside GT1b; Clostridium perfringens [Urbina 2011]
- glutathione; Clostridium perfringens [Takahashi 1981]
- Guanidinium chloride (denaturation); Bacillus cereus [Little 1979]
- Hg2+; Trypanosoma brucei [Fox 1986]
- Hg2+ (study of in vivo inhibitory capacity, time course, recovery after 7 days); Mytilus galloprovincialis [Panfoli 2000]
- HgCl2 (2 mM, 92% inhibition); Pseudomonas sp. [Sugimori 2006]
- liponox DCH (at concentrations of 0.05% and above 0.2%); Tetrahymena pyriformis [Arai 1986]
- Lysophospholipids; Clostridium perfringens [Urbina 2011]
- Mg2+; Rattus norvegicus [Matsuzawa 1980]
- Mg2+ (1-3 mM, substrate in detergent solution); Rattus norvegicus [Im 1992]
- Mg2+ (inhibits phosphatidylethanolamine hydrolysis); Pseudomonas chlororaphis subsp. aureofaciens [Sonoki 1975]
- Mn2+; Pseudomonas fluorescens, Rattus norvegicus [Ivanov 1996, Matsuzawa 1980]
- Mn2+ (inhibits phosphatidylethanolamine hydrolysis); Pseudomonas chlororaphis subsp. aureofaciens [Sonoki 1975]
- MnCl2 (2 mM, 92% inhibition); Pseudomonas sp. [Sugimori 2006]
- Ni2+ (in absence of free Zn2+ in solution); Bacillus cereus [Little 1981]
- o-phenanthroline; Clostridium perfringens, Bacillus cereus, Pseudomonas chlororaphis subsp. aureofaciens [Krug 1984, Takahashi 1981, Little 1981, Sonoki 1976, Sonoki 1975, Zwaal 1974]
- o-phenanthroline (denaturation); Bacillus cereus [Otnaess 1977]
- o-phenanthroline (inhibits the phospholipase C hydrolytic activity of the enzyme, but not its membrane fusion activity); Bacillus cereus [Shimanouchi 2013]
- phenylmethylsulfonyl fluoride (2 mM, 94% inhibition); Pseudomonas sp. [Sugimori 2006]
- phosphatidic acid (monomeric and micellar, poor substrate, inhibitor); Bacillus cereus [Tan 1998]
- phosphatidylethanolamine; Rattus norvegicus [Im 1992]
- phosphinate analogue of lecithin (competitive inhibitor); Clostridium perfringens [Takahashi 1981]
- phosphonate analogue of lecithin (competitive inhibitor); Clostridium perfringens [Takahashi 1981]
- putrescine; Clostridium perfringens [Takahashi 1981]
- scyphostatin (50% inhibition of parasite-growth at 0.007 mM); Plasmodium falciparum [Hanada 2002]
- SDS; Legionella pneumophila, Clostridium perfringens, Bacillus cereus [Baine 1988, Takahashi 1981, Otnaess 1977, Zwaal 1974]
- SDS (2 mM, 90% inhibition); Pseudomonas sp. [Sugimori 2006]
- SDS (C-1); Streptomyces hachijoensis [Okawa 1975]
- sodium cholate (C-1, at concentrations above 0.02%); Streptomyces hachijoensis [Okawa 1975]
- sodium deoxycholate; Rattus norvegicus [Matsuzawa 1980]
- sodium deoxycholate (C-1, at concentrations above 0.02%); Streptomyces hachijoensis [Okawa 1975]
- sodium deoxycholate (at concentrations above 1mg/ml); Rattus norvegicus [Bahk 1994]
- sodium deoxycholate (at concentrations above 2.5 mg/ml); Clostridium perfringens [Yamakawa 1977]
- sodium lauryl sulfate (C-1, at concentrations above 0.02%); Streptomyces hachijoensis [Okawa 1975]
- Sodium vanadate (a lipid phosphate phosphohydrolase inhibitor); Tetronarce californica [Labriola 2010]
- spermidine; Clostridium perfringens [Takahashi 1981]
- spermine; Clostridium perfringens [Takahashi 1981]
- sphingomyelin (competitive); Plasmodium falciparum [Hanada 2002]
- tert-butyl (1-[(benzyloxy)[3-(dimethylamino)propyl]amino]-1-oxododecan-2-yl)carbamate (noncompetitive inhibition); Bacillus cereus [Gonzalez-Bulnes 2010]
- tert-butyl (1-[(benzyloxy)[3-(dimethylamino)propyl]amino]-1-oxooctan-2-yl)carbamate; Bacillus cereus [Gonzalez-Bulnes 2010]
- thioglycolic acid; Clostridium perfringens [Takahashi 1981]
- tricyclodecan-9-yl-potassium xanthate (The recovery of both variables to their original levels in serum-restimulated (or lysophosphatidic acid-restimulated) EOC cells is strongly delayed, for at least 24 h, in the presence of the PC-PLC inhibitor tricyclodecan-9-yl-potassium xanthate (D609). The S-phase of serum-restimulated EONT cells is not sensitive to D609); Homo sapiens [Spadaro 2008]
- tricyclodecan-9-yl-xanthogenate (i.e. D609, a specific inhibitor, prevents the development of acute hypoxic pulmonary hypertension in rats, and also inhibits pulmonary vasoconstriction induced with a generator of superoxide anions LY83583, but not the one induced with hydrogen peroxide); Rattus norvegicus [Strielkov 2013]
- tricyclodecan-9-yl-xanthogenate (i.e. D609, a specific inhibitor, significantly suppresses the (S)-3-methyl-2-phenyl-N-(1-phenylpropyl)-4-quinolinecarboxamide-induced current in type I nNOS neurons); Mus musculus [Endo 2014]
- tricyclodecan-9-yl-xanthogenate (i.e. D609, specific inhibitor, does not inhibit sphingomyelin synthase); Rattus norvegicus [Shao 2012]
- tricyclodecan-9-yl-xanthogenate (inhibition is associated with decrease of enzyme exposed on cell surface and accumulation of cytoplasmic enzyme in Golgi region; preincubation of NK cells with a PC-PLC inhibitor, tricyclodecan-9-yl-xanthogenate, strongly reduced NK-mediated cytotoxicity); Homo sapiens [Ramoni 2001]
- tricyclodecan-9-ylxanthogenate (i.e. D609); Bacillus cereus, Clostridium perfringens, Glycine max, Oryza sativa, Petunia x hybrida, Physcomitrium patens, Picea sitchensis, Populus trichocarpa, Pseudomonas fluorescens, Selaginella moellendorffii, Sorghum bicolor, Ureaplasma urealyticum, Vitis vinifera [Pokotylo 2013]
- tricyclodecan-9-ylxanthogenate (i.e. D609, a rather selective PC-PLC inhibitor); Rattus norvegicus [Chen 2010]
- tricyclodecan-9-ylxanthogenate (i.e. D609; i.e. D609; i.e. D609; i.e. D609; i.e. D609; i.e. D609); Arabidopsis thaliana [Pokotylo 2013]
- Tris buffer (0.1 M Tris causes 50% inhibition); Bacillus cereus [Shiloach 1973]
- Tris buffer (in alkaline range); Pseudomonas chlororaphis subsp. aureofaciens [Sonoki 1975]
- Triton X-100; Tetrahymena pyriformis [Alam 1993]
- Triton X-100 (30% inhibition by 1% Triton X-100); Pseudomonas aeruginosa [Lucchesi 1994]
- Triton X-100 (C-1, greater 0.02%); Streptomyces hachijoensis [Okawa 1975]
- U-73122 (general PLC antagonist, abolishes all PLC activities of eggs, blocks fertilization-induced egg activation; PLC antagonist, abolishes all PLC activities of eggs ,blocks fertilization-induced egg activation); Chaetopterus variopedatus [Yin 2009]
- U-73122 (inhibition of enzyme in single myocytes by 0.005 mM completely blocks rises in Ca2+ concentration induced by both carbachol and ATP); Cavia porcellus [Kustov 2006]
- Urea (denaturation); Bacillus cereus [Little 1981, Little 1979]
- Urea (denaturation; denaturation only in absence of free Zn2+); Bacillus cereus [Otnaess 1977]
- Zn2+; Legionella pneumophila, Trypanosoma brucei, Rattus norvegicus [Baine 1988, Fox 1986, Matsuzawa 1980]
- Zn2+ (4 mM); Pseudomonas chlororaphis subsp. aureofaciens [Sonoki 1975]
- Zn2+ (C-1); Streptomyces hachijoensis [Okawa 1975]
- Zn2+ (recombinant enzyme); Pseudomonas aeruginosa [Dubouix 2004]
- Zn2+ (substrate: sphingomyelin); Clostridium perfringens [Hanahan 1971]
- ZnCl2 (2 mM, 89% inhibition); Pseudomonas sp. [Sugimori 2006]

Ki:
- 0.0025 mM for 3-[(benzyloxy)[2-[(tert-butoxycarbonyl)amino]dodecanoyl]amino]-N,N,N-trimethylpropan-1-aminium (pH and temperature not specified in the publication); Bacillus cereus [Gonzalez-Bulnes 2010]
- 0.0025 mM for tert-butyl (1-[(benzyloxy)[3-(dimethylamino)propyl]amino]-1-oxododecan-2-yl)carbamate (pH and temperature not specified in the publication); Bacillus cereus [Gonzalez-Bulnes 2010]
- 0.012 mM for 1-[hydroxy[2-(trimethylammonio)ethyl]amino]-1-oxododecan-2-aminium (pH and temperature not specified in the publication); Bacillus cereus [Gonzalez-Bulnes 2010]
- 0.026 mM for 1-[hydroxy[3-(trimethylammonio)propyl]amino]-1-oxododecan-2-aminium (pH and temperature not specified in the publication); Bacillus cereus [Gonzalez-Bulnes 2010]
- 0.1 mM for Tris buffer; Bacillus cereus [Shiloach 1973]
- 0.47 mM for 3(S),4-dihexanoylbutyl-1-phosphonycholine; Bacillus cereus [Hansen 1993a]

References:
[Arai 1986] Arai, H.; Inoue, K.; Nishikawa, K.; Banno, Y.; Nozawa, Y.; Nojima, S. Properties of acid phospholipases in lysosome and extracellular medium of Tetrahymena pyriformis (1986), J. Biochem., 99, 125-133.
[Hanahan 1971] Hanahan, D.J. Phospholipases (1971), The Enzymes, 3rd Ed. (Boyer, P. D. , ed. ), 5, 71-85.
[Tan 1998] Tan, C.A.; Roberts, M.F. Engineering of the nonspecific phospholipase C from Bacillus cereus: Replacement of glutamic acid-4 by alanine results in loss of interfacial catalysis and enhanced phosphomonoesterase activity (1998), Biochemistry, 37, 4275-4279.
[Ivanov 1996] Ivanov, A.; Titibali, R.W.; Kostadinova, S. Characterization of a phospholipase C produced by Pseudomaonas fluorescens (1996), New Microbiol., 19, 113-121.
[Bahk 1994] Bahk, Y.Y.; Lee, Y.H.; Ryu, S.H.; Suh, P.G. Overexpression and biochemical characterization of phospholipase C-beta 1a and -beta 1b (1994), Mol. Cells, 4, 361-367.
[Alam 1993] Alam, S.; Banno, Y.; Nozawa, Y. Purification and characterization of phospholipase C preferentially hydrolysing phosphatidylcholine in Tetrahymena membranes (1993), J. Eukaryot. Microbiol., 40, 775-781.
[Im 1992] Im, M.J.; Gray, C.; Rim, A.J. Characterization of a phospholipase C activity regulated by the purified Gh in reconstitution systems (1992), J. Biol. Chem., 267, 8887-8894.
[Geoffroy 1991] Geoffroy, C.; Raveveau, J.; Beretti, J.L.; Lecroisey, A.; Vazquez-Boland, J.A.; Alouf, J.E.; Berche, P. Purification and characterization of an extracellular 29-kilodalton phospholipase C from Listeria monocytogenes (1991), Infect. Immun., 59, 2382-2388.
[Baine 1988] Baine, W.B. A phospholipase C fron the Dallas IE strain of Legionella pneumophila serogroup. V. Purification and characterization of conditions for optimal activity with an artificial substrate (1988), J. Gen. Microbiol., 134, 489-498.
[Fox 1986] Fox, J.A.; Duszenko, M.; Ferguson, M.A.J.; Low, M.G.; Cross, G.A.M. Purification and characterization of a novel glycan-phosphatidylinositol-specific phospholipase C from Trypanosoma brucei (1986), J. Biol. Chem., 261, 15767-15771.
[Krug 1984] Krug, E.; Kent, C. Phospholipase C from Clostridium perfringens: Preparation and characterization of homogenous enzyme (1984), Arch. Biochem. Biophys., 231, 400-410.
[Takahashi 1981] Takahashi, T.; Sugahara, T.; Ohsaka, A. Phospholipase C from Clostridium perfringens (1981), Methods Enzymol., 71, 710-725.
[Little 1981] Little, C. Phospholipase C from Bacillus cereus (1981), Methods Enzymol., 71, 725-730.
[Matsuzawa 1980] Matsuzawa, Y.; Hostetler, K.Y. Properties of phospholipase C isolated from rat liver lysosomes (1980), J. Biol. Chem., 255, 646-652.
[Little 1979] Little, C.; Johansen, S. Unfolding and refolding of phospholipase C from Bacillus cereus in solutions of guanidinium chloride (1979), Biochem. J., 179, 509-514.
[Yamakawa 1977] Yamakawa, Y.; Ohsaka, A. Purification and some properties of phospholipase C (a-toxin) of Clostridium perfringens (1977), J. Biochem., 81, 115-126.
[Otnaess 1977] Otnaess, A.B.; Little, C.; Sletten, K.; Wallin, R.; Johnsen, S.; Flengsrud, R.; Prydz, H. Some characteristics of phospholipase C from Bacillus cereus (1977), Eur. J. Biochem., 79, 459-468.
[Sonoki 1976] Sonoki, S.; Ikezawa, H. Studies on phospholipase C from Pseudomonas aureofaciens. Further studies on the properties of the enzyme (1976), J. Biochem., 80, 361-366.
[Sonoki 1975] Sonoki, S.; Ikezawa, H. Studies on phospholipase C from Pseudomonas aureofaciens. Purification and some properties of phospholipase C (1975), Biochim. Biophys. Acta, 403, 412-424.
[Okawa 1975] Okawa, Y.; Yamaguchi, T. Studies on phospholipases from Streptomyces. Purification and properties of Streptomyces hachijoensis phospholipase C (1975), J. Biochem., 78, 537-545.
[Zwaal 1974] Zwaal, R.F.A.; Roelofsen, B. Phospholipase C (phosphatidylcholine cholinephosphohydrolase, EC 3.1.4.3) from Bacillus cereus (1974), Methods Enzymol., 32, 154-161.
[Shiloach 1973] Shiloach, J.; Bauer, S.; Vlodavsky, I.; Selinger, Z. Phospholipase C from Bacillus cereus: Production, purification, and properties (1973), Biotechnol. Bioeng., 15, 551-560.
[Hansen 1993a] Hansen, S.; Hough, E.; Svensson, L.A.; Wong, Y.L.; Martin, S.F. Crystal structure of phospholipase C from Bacillus cereus complexed with a substrate analogue (1993), J. Mol. Biol., 234, 179-189.
[Panfoli 2000] Panfoli, I.; Burlando, B.; Viarengo, A. Effects of heavy metals on phospholipase C in gill and digestive gland of the marine mussel Mytilus galloprovincialis Lam (2000), Comp. Biochem. Physiol. B, 127B, 391-397.
[Vitale 2001] Vitale, M.; Matteucci, A.; Manzoli, L.; Rodella, L.; Mariani, A.R.; Zauli, G.; Falconi, M.; Billi, A.M.; Martelli, A.M.; Gilmour, R.S.; Cocco, L. Interleukin-2 activates nuclear phospholipase-Cb by mitogen-activated protein kinase-dependent phosphorylation in human natural killer cells (2001), FASEB J., 15, 1789-1791.
[Hanada 2002] Hanada, K.; Palacpac, N.M.Q.; Magistrado, P.A.; Kurokawa, K.; Rai, G.; Sakata, D.; Hara, T.; Horii, T.; Nishijima, M.; Mitamura, T. Plasmodium falciparum phospholipase C hydrolyzing sphingomyelin and lysocholinephospholipids is a possible target for malaria chemotherapy (2002), J. Exp. Med., 195, 23-34.
[Ramoni 2001] Ramoni, C.; Spadaro, F.; Menegon, M.; Podo, F. Cellular localization and functional role of phosphatidylcholine-specific phospholipase C in NK cells (2001), J. Immunol., 167, 2642-2650.
[Dubouix 2004] Dubouix, A.; Nieto, M.; Fauvel, J.; Chap, H.; Marty, N.; Salles, J.P.; Gaits, F. A simple and reliable method for rapid production and purification of Pseudomonas aeruginosa haemolytic phospholipase C (2004), Lett. Appl. Microbiol., 38, 191-196.
[Strosznajder 2000] Strosznajder, R.P.; Pokorski, M. Regulation of phospholipase C activity by calcium ions and guanine nucleotide in the normoxic cat carotid body (2000), Neurochem. Res., 25, 739-743.
[Pina-Chable 2001] Pina-Chable, M.L.; Hernandez-Sotomayor, S.M.T. Phospholipase C activity from Catharanthus roseus transformed roots: aluminum effect (2001), Prostaglandins Other Lipid Mediat., 65, 45-56.
[Lucchesi 1994] Lucchesi, G.I.; Domenech, C.E. A simple and reliable method for the purification of Pseudomonas aeruginosa phospholipase C produced in a high phosphate medium containing choline (1994), Int. J. Biochem., 26, 155-162.
[Stonehouse 2002] Stonehouse, M.J.; Cota-Gomez, A.; Parker, S.K.; Martin, W.E.; Hankin, J.A.; Murphy, R.C.; Chen, W.; Lim, K.B.; Hackett, M.; Vasil, A.I.; Vasil, M.L. A novel class of microbial phosphocholine-specific phospholipases C (2002), Mol. Microbiol., 46, 661-676.
[Sakagami 2005] Sakagami, H.; Aoki, J.; Natori, Y.; Nishikawa, K.; Kakehi, Y.; Arai, H. Biochemical and molecular characterization of a novel choline-specific glycerophosphodiester phosphodiesterase belonging to the nucleotide pyrophosphatase/phosphodiesterase family (2005), J. Biol. Chem., 280, 23084-23093.
[Sugimori 2006] Sugimori, D.; Nakamura, M. Partial purification and some properties of a phospholipase C from Pseudomonas sp. strain KS3.2 (2006), Biosci. Biotechnol. Biochem., 70, 535-537.
[Liu 2007] Liu, H.; Zhang, H.; Forman, H.J. Silica induces macrophage cytokines through phosphatidylcholine-specific phospholipase C with hydrogen peroxide (2007), Am. J. Respir. Cell Mol. Biol., 36, 594-599.
[Liu 2006] Liu, X.; Zhao, Q.; Araki, S.; Zhang, S.; Miao, J. Contrasting effects of phosphatidylinositol- and phosphatidylcholine-specific phospholipase C on apoptosis in cultured endothelial cells (2006), Endothelium, 13, 205-211.
[Cecchetti 2007] Cecchetti, S.; Spadaro, F.; Lugini, L.; Podo, F.; Ramoni, C. Functional role of phosphatidylcholine-specific phospholipase C in regulating CD16 membrane expression in natural killer cells (2007), Eur. J. Immunol., 37, 2912-2922.
[Cheng 2006] Cheng, Y.; Zhao, Q.; Liu, X.; Araki, S.; Zhang, S.; Miao, J. Phosphatidylcholine-specific phospholipase C, p53 and ROS in the association of apoptosis and senescence in vascular endothelial cells (2006), FEBS Lett., 580, 4911-4915.
[Wang 2008] Wang, N.; Sun, C.; Huo, S.; Zhang, Y.; Zhao, J.; Zhang, S.; Miao, J. Cooperation of phosphatidylcholine-specific phospholipase C and basic fibroblast growth factor in the neural differentiation of mesenchymal stem cells in vitro (2008), Int. J. Biochem. Cell Biol., 40, 294-306.
[Wang 2007] Wang, N.; Xie, K.; Huo, S.; Zhao, J.; Zhang, S.; Miao, J. Suppressing phosphatidylcholine-specific phospholipase C and elevating ROS level, NADPH oxidase activity and Rb level induced neuronal differentiation in mesenchymal stem cells (2007), J. Cell. Biochem., 100, 1548-1557.
[Zhao 2007] Zhao, J.; Zhao, B.; Wang, W.; Huang, B.; Zhang, S.; Miao, J. Phosphatidylcholine-specific phospholipase C and ROS were involved in chicken blastodisc differentiation to vascular endothelial cells (2007), J. Cell. Biochem., 102, 421-428.
[Kustov 2006] Kustov, M.V.; Tsvilovskii, V.V.; Zholos, A.V.; Shuba, M.F.; Bolton, T.B. Peculiarities of phospholipase C-dependent release of CA2+ from intracellular stores upon activation of choline and purine receptors in myocytes of the guinea-pig small intestine (2006), Neurophysiology, 38, 1-8.
[Spadaro 2008] Spadaro, F.; Ramoni, C.; Mezzanzanica, D.; Miotti, S.; Alberti, P.; Cecchetti, S.; Iorio, E.; Dolo, V.; Canevari, S.; Podo, F. Phosphatidylcholine-specific phospholipase C activation in epithelial ovarian cancer cells (2008), Cancer Res., 68, 6541-6549.
[Upham 2008] Upham, B.L.; Blaha, L.; Babica, P.; Park, J.S.; Sovadinova, I.; Pudrith, C.; Rummel, A.M.; Weis, L.M.; Sai, K.; Tithof, P.K.; Guzvi?, M.; Vondracek, J.; Machala, M.; Trosko, J.E. Tumor promoting properties of a cigarette smoke prevalent polycyclic aromatic hydrocarbon as indicated by the inhibition of gap junctional intercellular communication via phosphatidylcholine-specific phospholipase C (2008), Cancer Sci., 99, 696-705.
[Yin 2009] Yin, X.; Eckberg, W.R. Characterization of phospholipases C beta and gamma and their possible roles in Chaetopterus egg activation (2009), Mol. Reprod. Dev., 76, 460-470.
[Urbina 2011] Urbina, P.; Collado, M.I.; Alonso, A.; Goni, F.M.; Flores-Diaz, M.; Alape-Giron, A.; Ruysschaert, J.M.; Lensink, M.F. Unexpected wide substrate specificity of C. perfringens alpha-toxin phospholipase C (2011), Biochim. Biophys. Acta, 1808, 2618-2627.
[Gonzalez-Bulnes 2010] Gonzalez-Bulnes, P.; Gonzalez-Roura, A.; Canals, D.; Delgado, A.; Casas, J.; Llebaria, A. 2-aminohydroxamic acid derivatives as inhibitors of Bacillus cereus phosphatidylcholine preferred phospholipase C PC-PLC(Bc) (2010), Bioorg. Med. Chem., 18, 8549-8555.
[Chen 2010] Chen, Z.; Yu, Y.; Fu, D.; Li, Z.; Niu, X.; Liao, M.; Lu, S. Functional roles of PC-PLC and Cdc20 in the cell cycle, proliferation, and apoptosis (2010), Cell Biochem. Funct., 28, 249-257.
[Labriola 2010] Labriola, J.M.; daCosta, C.J.; Wang, S.; Figeys, D.; Smith, J.C.; Sturgeon, R.M.; Baenziger, J.E. Phospholipase C activity affinity purifies with the Torpedo nicotinic acetylcholine receptor (2010), J. Biol. Chem., 285, 10337-10343.
[Chang 2011] Chang, J.Y. Methylmercury-induced IL-6 release requires phospholipase C activities (2011), Neurosci. Lett., 496, 152-156.
[Endo 2014] Endo, T.; Yanagawa, Y.; Komatsu, Y. Substance P activates Ca2+-permeable nonselective cation channels through a phosphatidylcholine-specific phospholipase C signaling pathway in nNOS-expressing GABAergic neurons in visual cortex (2014), Cereb. Cortex, 26, 669-682.
[Shimanouchi 2013] Shimanouchi, T.; Kawasaki, H.; Fuse, M.; Umakoshi, H.; Kuboi, R. Membrane fusion mediated by phospholipase C under endosomal pH conditions (2013), Colloids Surf. B Biointerfaces, 103, 75-83.
[Shimizu 2012] Shimizu, T.; Tanaka, K.; Nakamura, K.; Taniuchi, K.; Yokotani, K. Brain phospholipase C, diacylglycerol lipase and monoacylglycerol lipase are involved in (+/-)-epibatidine-induced activation of central adrenomedullary outflow in rats (2012), Eur. J. Pharmacol., 691, 93-102.
[Shao 2012] Shao, J.; Sun, C.; Su, L.; Zhao, J.; Zhang, S.; Miao, J. Phosphatidylcholine-specific phospholipase C/heat shock protein 70 (Hsp70)/transcription factor B-cell translocation gene 2 signaling in rat bone marrow stromal cell differentiation to cholinergic neuron-like cells (2012), Int. J. Biochem. Cell Biol., 44, 2253-2260.
[Aurass 2013] Aurass, P.; Schlegel, M.; Metwally, O.; Harding, C.R.; Schroeder, G.N.; Frankel, G.; Flieger, A. The Legionella pneumophila Dot/Icm-secreted effector PlcC/CegC1 together with PlcA and PlcB promotes virulence and belongs to a novel zinc metallophospholipase C family present in bacteria and fungi (2013), J. Biol. Chem., 288, 11080-11092.
[Pokotylo 2013] Pokotylo, I.; Pejchar, P.; Potocky, M.; Kocourkova, D.; Krckova, Z.; Ruelland, E.; Kravets, V.; Martinec, J. The plant non-specific phospholipase C gene family. Novel competitors in lipid signalling (2013), Prog. Lipid Res., 52, 62-79.
[Strielkov 2013] Strielkov, I.V.; Kizub, I.V.; Khromov, A.S.; Soloviev, A.I. Evidence for the role of phosphatidylcholine-specific phospholipase C in sustained hypoxic pulmonary vasoconstriction (2013), Vascul. Pharmacol., 58, 292-298.
[Pejchar 2015] Pejchar, P.; Martinec, J. Aluminum ions alter the function of non-specific phospholipase C through the changes in plasma membrane physical properties (2015), Plant Signal. Behav., 10, e1031938 .